Pathway figure: Regulatory Pathways of Sphingosine-1-Phosphate (S1P) in Type 2 Diabetes Mellitus (T2DM)
Paper: Sphingosine-1-phosphate in the regulation of diabetes mellitus: a scientometric study to an in‐depth review. Jieying Li, et al. Front Endocrinol (Lausanne). 2024;15(NA). PMC11703751, F6
Automatic matches of the figure's words to Homo sapiens gene names (unchecked): SLC2A4, AKT1, AKT2, AKT3, MAPK1, MAPK3, MAPK11, MAPK12, MAPK13, MAPK14, MAPK8, MAPK9, MAPK10, SPHK1, SPHK2, PIK3CA, PIK3CB, PIK3CD, PIK3CG, PIK3R3, PIK3R4, PIK3R5, PIK3R6, PIK3R1, PIK3R2, RBM14, KANK2, CACYBP, TP53INP1, TSACC, RBM14-RBM4, CD36, PTPA

Caption: Regulatory Pathways of Sphingosine-1-Phosphate (S1P) in Type 2 Diabetes Mellitus (T2DM). This diagram demonstrates how S1P interacts with specific receptors on various cell types to influence glucose and lipid metabolism, thereby affecting key signaling pathways associated with T2DM. S1P modulates the PI3K/Akt pathway to regulate GLUT4 translocation and the MAPK pathway to impact glucose uptake and metabolism. Additionally, it alters insulin receptor signaling by influencing ceramide and sphingosine levels, thus impacting insulin resistance. S1P, through SphK2, affects the expression levels of PPARγ and its downstream protein CD36, improving sugar and lipid metabolism as well as insulin resistance. Moreover, S1P activates PP2A to inhibit the translocation of GLUT1 on the cell surface, reducing lipid peroxidation. The dynamic balance between SphK1 and SphK2 enzyme activities determines the overall levels of S1P, linking sphingolipid metabolism with insulin resistance and inflammation in T2DM. Key components include Sphs (sphingosines), S1P, GLUT4, GLUT1, PI3K (phosphoinositide 3-kinase), AKT (protein kinase B), MAPK (mitogen-activated protein kinase), PPARγ (peroxisome proliferator-activated receptor gamma), CD36 (cluster of differentiation 36), and PP2A (protein phosphatase 2A)
